Slc1a6 (MGI:MGI:1096331)
GO-CAM causal activity model. Organism: Mus musculus.

Annotated activities:
- Slc1a6 has L-glutamate transmembrane transporter activity; occurs in Purkinje cell; occurs in cerebellum [PMID 14715943]
- Slc1a6 acts causally upstream of or within regulation of membrane potential (occurs in cerebellum) [PMID 14715943]
- Slc1a6 acts causally upstream of or within L-glutamate transmembrane transport (occurs in Purkinje cell; occurs in cerebellum) [PMID 14715943]
Other statements:
- Slc1a6 (located in Golgi apparatus) [PMID 20231455]
- Slc1a6 (located in membrane) [PMID 20231455]